Type: synthetic organic

Targets:
β1-adrenoceptor [ADRB1] (antagonist, partial agonist; pKi 8.2-8.5; human; PMID 10079020, 28400472)
β2-adrenoceptor [Adrb2] (antagonist; pKi 4.8; rat; PMID 28400472)
β2-adrenoceptor [ADRB2] (antagonist; pKi 5.3; human; PMID 10079020, 28400472)
β3-adrenoceptor [ADRB3] (antagonist; pKi 4.3; human; PMID 10079020)

Ligand: LK 204-545